Pathway figure: Molecular targets regulated by UA and their effects on cellular autophagy and apoptosis
Paper: Advances in the chemo-preventive effects and mechanisms of ursolic acid against lung cancer (Review). Zhanyu Lin, et al. Oncol Rep. 2025 Oct;54(4). PMC12340665, F1
Possible Homo sapiens genes, matched automatically to the figure's text: FASN, MTOR, MMP1, VRK1, BAX, CDK4, ENDOG, JAK2, CCND1, STAT3, MMP10, EIF2A

Caption: Molecular targets regulated by UA and their effects on cellular autophagy and apoptosis. UA, ursolic acid; HA-Lipo/UA, hyaluronic acid-liposome UA; GSH, glutathione; MMP, matrix metalloproteinase; ARTS, apoptosis-related protein in the TGF-β signaling pathway; HIF, hypoxia-inducible factor; PD-L1, programmed death-ligand 1; VRK1, vaccinia-related kinase 1; Chop, C/EBP-homologous protein. Figure created using Adobe Illustrator 2024 (v28.0), Adobe Inc
